Organism: Edwardsiella ictaluri (strain 93-146)

Member: Phospho-N-acetylmuramoyl-pentapeptide-transferase, gene mraY (NT01EI_0733), UniProt C5B9F3, EC 2.7.8.13
  UDP-N-acetyl-alpha-D-muramoyl-L-alanyl-gamma-D-glutamyl-meso-2,6-diaminopimeloyl-D-alanyl-D-alanine + di-trans,octa-cis-undecaprenyl phosphate = di-trans,octa-cis-undecaprenyl diphospho-N-acetyl-alpha-D-muramoyl-L-alanyl-D-glutamyl-meso-2,6-diaminopimeloyl-D-alanyl-D-alanine + UMP [RHEA:28386]
  Cofactors: Mg(2+)
  Location: Cell inner membrane; Multi-pass membrane protein
  Evidence for the pathway: by sequence model

Pathway: peptidoglycan biosynthesis (cell wall biogenesis) in Edwardsiella ictaluri (strain 93-146).
